Regulon: LytR regulon
Species: Bacillus subtilis 168
Database: DBTBS 4.1
Positions: relative to the transcription start

Repressed targets (2):
Operon lytABC
  - lytA, membrane bound lipoprotein: SigD promoter, Lazarevic V, et al. (1992): DB; Serizawa M, et al. (2005): RG
- lytR: SigX promoter, Lazarevic V (1992): DB
